A KEGG ortholog group

[Reactions catalysed]
n CDP-glycerol + 4-O-[(2R)-1-Glycerophospho]-N-acetyl-beta-D-mannosaminyl-(1->4)-N-acetyl-alpha-D-glucosaminyl-diphospho-ditrans,octacis-undecaprenol <=> n CMP + 4-O-{Poly[(2R)-glycerophospho]-(2R)-glycerophospho}-N-acetyl-beta-D-mannosaminyl-(1->4)-N-acetyl-alpha-D-glucosaminyl-diphospho-ditrans,octacis-undecaprenol (R12806)
n CDP-glycerol + 4-O-[(2R)-1-Glycerophospho]-N-acetyl-beta-D-mannosaminyl-(1->4)-N-acetyl-alpha-D-glucosaminyl-diphospho-ditrans,octacis-undecaprenol <=> n CMP + PolyGroP-WTA (R12861)

[Pathways]
Teichoic acid biosynthesis (map00552)

[Functional classification]
Enzymes > 2. Transferases > 2.7  Transferring phosphorus-containing groups > 2.7.8  Transferases for other substituted phosphate groups > 2.7.8.12  teichoic acid poly(glycerol phosphate) polymerase

Name of this ortholog: CDP-glycerol glycerophosphotransferase
KEGG ortholog K09809
Symbol: tagF
EC: 2.7.8.12

[Genes in model organisms]
Bacillus subtilis subsp. subtilis 168: tagF

[Cross-references]
COG: COG1887
GO: 0047355

[References]
Schertzer JW et al. Two conserved histidine residues are critical to the function of the TagF-like family of enzymes. J Biol Chem 280:36683-90 (2005) PMID:16141206
